Gluconeogenesis in Borrelia recurrentis (strain A1)

Class: Carbohydrate biosynthesis

Member: Triosephosphate isomerase, gene tpiA (BRE_58), UniProt B5RQN4, EC 5.3.1.1
  D-glyceraldehyde 3-phosphate = dihydroxyacetone phosphate [RHEA:18585]
  Location: Cytoplasm
  Function: Involved in the gluconeogenesis. Catalyzes stereospecifically the conversion of dihydroxyacetone phosphate (DHAP) to D-glyceraldehyde-3-phosphate (G3P).
  Evidence for the pathway: by sequence model
